MNXR151424: acetylgalactosaminyl-O-glycosyl-glycoprotein beta-1,6-N-acetylglucosaminyltransferase

Reaction: UDP + G00029 = G00028 + UDP-N-acetyl-D-glucosamine
Not balanced or not checked.
Compounds:
- UDP (MNXM1102130; keggG:G10619)
- G00029 (MNXM730583; keggG:G00029)
- G00028 (MNXM730522; keggG:G00028)
- UDP-N-acetyl-D-glucosamine (MNXM736712; keggG:G10610)
EC numbers: 2.4.1.148 (acetylgalactosaminyl-O-glycosyl-glycoprotein beta-1,6-N-acetylglucosaminyltransferase)

The same reaction in each source database:
- KEGG R05915: UDP-N-acetyl-D-glucosamine + G00028 <=> UDP + G00029
